Data on one enzyme class from the literature (BRENDA) (part 2 of 2)
Reaction: tRNA uridine26 = tRNA pseudouridine26
Substrates and products in Caenorhabditis elegans: dual nature of pseudouridylation in U2 snRNA, Pus1p-dependent and Pus1p-independent activities. Pus1p from Caenorhabditis elegans has no enzymatic activity on U2 snRNA when expressed in yeast cells. Substrate specificity analysis and comparison of different species [Deryusheva 2017]
Function in Caenorhabditis elegans: evolution (Pus1p is a member of the TruA pseudouridine synthase family) [Deryusheva 2017]; malfunction (in mutant worms, the absence of Pus1p activity on tRNAs has no effect on U2 snRNA modification) [Deryusheva 2017]; U2 snRNA can be modified in Caenorhabditis elegans by a Pus1p-independent mechanism [Deryusheva 2017]; physiological function (multiple guide RNAs are typically assigned to the most important modified positions. Pseudouridines at the branch point recognition region of U2 snRNA represent such functionally crucial modifications) [Deryusheva 2017]
Substrates and products in Xenopus tropicalis: dual nature of pseudouridylation in U2 snRNA, Pus1p-dependent and Pus1p-independent activities. Position 44 in yeast U2 snRNA (equivalent to position 43 in vertebrates) is a genuine substrate for Pus1p. In vertrbrates, SCARNA8 (also known as U92 scaRNA) is a guide for U2-Psi43 in addition to established targets U2-Psi34/Psi44. Substrate specificity analysis and comparison of different species, two types of pseudouridine synthase that catalyze the formation of U2-?43 (or 44) in yeasts, Drosophila, and vertebrates [Deryusheva 2017]
Function in Xenopus tropicalis: evolution (Pus1p is a member of the TruA pseudouridine synthase family) [Deryusheva 2017]; screening for other potential guide RNAs for pseudouridylation of position 43 in U2 snRNA, vertebrate box H/ACA RNAs for antisense elements specific to the U2 snRNA branch point recognition region. The SNORA71 5'-terminal pseudouridylation pocket can base pair with U2 snRNA, both positions 43 and 41 can be modified by base-pairing within the same pseudouridylation pocket [Deryusheva 2017]; physiological function (in vertebrate SCARNA8, stronger binding in the alternative configuration to position U2-Psi45 might facilitate efficient sliding to position U2-Psi44. Multiple guide RNAs are typically assigned to the most important modified positions. Pseudouridines at the branch point recognition region of U2 snRNA represent such functionally crucial modifications) [Deryusheva 2017]
Variants in Xenopus tropicalis: SNORA71 is expressed in an enzyme knockout mutant yeast strain, but do not restore pseudouridylation of the endogenous yeast U2 snRNA [Deryusheva 2017]
Natural substrates and products in Escherichia coli: 23S rRNA uridine2457 -> 23S rRNA pseudouridine2457 (RluE forms a highly conserved pseudouridine during ribosome biogenesis) [Tillault 2018]
Substrates and products in Escherichia coli: 23S rRNA uridine2457 -> 23S rRNA pseudouridine2457 (RluE recognizes a large part of 23S rRNA comprising both H89 and the single-stranded flanking regions which explains the high substrate specificity of RluE) [Tillault 2018]
Function in Escherichia coli: metabolism (RluE is a faster pseudouridine synthase than other enzymes which likely enables it to act in the early stages of ribosome form) [Tillault 2018]
Substrates and products in Drosophila melanogaster: dual nature of pseudouridylation in U2 snRNA, Pus1p-dependent and Pus1p-independent activities. Position 44 in yeast U2 snRNA (equivalent to position 43 in vertebrates) is a genuine substrate for Pus1p. Substrate specificity analysis and comparison of different species, two types of pseudouridine synthase that catalyze the formation of U2-?43 (or 44) in yeasts, Drosophila, and vertebrates [Deryusheva 2017]
Function in Drosophila melanogaster: evolution (Pus1p is a member of the TruA pseudouridine synthase family) [Deryusheva 2017]; physiological function (multiple guide RNAs are typically assigned to the most important modified positions. Pseudouridines at the branch point recognition region of U2 snRNA represent such functionally crucial modifications) [Deryusheva 2017]
Natural substrates and products in Saccharomyces cerevisiae ATCC 204508: KAR2 mRNA uridine -> KAR2 mRNA pseudouridine [Lovejoy 2014]; RPL11a mRNA uridine68 -> RPL11a mRNA pseudouridine68 (the Pus1 enzyme is necessary and sufficient for pseudouridylation of RPL11a mRNA) [Lovejoy 2014]; TEF1 mRNA uridine239 -> TEF1 mRNA pseudouridine239 [Lovejoy 2014]
Function in Methanocaldococcus jannaschii: evolution (eukaryal Pus10 genes share a conserved catalytic domain with archaeal Pus10 genes. Pus10 is found in earlier evolutionary branches of fungi (such as chytrid Batrachochytrium) but is absent in all dikaryon fungi surveyed (Ascomycetes and Basidiomycetes). Orthologs of Pus10, TrmA, and TruB are present in all the animals, plants, and protozoa surveyed. This indicates that the common eukaryotic ancestor possesses all the three genes. Pus10 exists as a single copy gene in all the surveyed genomes despite ancestral whole genome duplications has occurred. This indicates a possible deleterious gene dosage effect. Functional redundancy results in gene loss or neofunctionalization in different evolutionary lineages) [Fitzek 2018]
Function in Pyrococcus furiosus: evolution (eukaryal Pus10 genes share a conserved catalytic domain with archaeal Pus10 genes. Pus10 is found in earlier evolutionary branches of fungi (such as chytrid Batrachochytrium) but is absent in all dikaryon fungi surveyed (Ascomycetes and Basidiomycetes). Orthologs of Pus10, TrmA, and TruB are present in all the animals, plants, and protozoa surveyed. This indicates that the common eukaryotic ancestor possesses all the three genes. Pus10 exists as a single copy gene in all the surveyed genomes despite ancestral whole genome duplications has occurred. This indicates a possible deleterious gene dosage effect. Functional redundancy results in gene loss or neofunctionalization in different evolutionary lineages) [Fitzek 2018]
Natural substrates and products in Saccharomyces cerevisiae BY4741: Pus1p is the only pseudouridine synthase in Saccharomyces cerevisiae that is active on U2 snRNA at position 44. Yeast U2 snRNA is normally pseudouridylated at positions 35, 42, and 44 [Deryusheva 2017]
Substrates and products in Saccharomyces cerevisiae BY4741: dual nature of pseudouridylation in U2 snRNA, Pus1p-dependent and Pus1p-independent activities. Position 44 in yeast U2 snRNA (equivalent to position 43 in vertebrates) is a genuine substrate for Pus1p. Besides U2 and U6 snRNAs in Saccharomyces cerevisiae, the enzyme modifies uridines in many different tRNAs. Substrate specificity analysis and comparison of different species, two types of pseudouridine synthase that catalyze the formation of U2-?43 (or 44) in yeasts, Drosophila, and vertebrates [Deryusheva 2017]
Natural substrates and products in Escherichia coli K12: 23S rRNA uridine2457 -> 23S rRNA pseudouridine2457 (RluE forms a highly conserved pseudouridine during ribosome biogenesis) [Tillault 2018]
Substrates and products in Drosophila melanogaster yw: dual nature of pseudouridylation in U2 snRNA, Pus1p-dependent and Pus1p-independent activities. Position 44 in yeast U2 snRNA (equivalent to position 43 in vertebrates) is a genuine substrate for Pus1p. Substrate specificity analysis and comparison of different species, two types of pseudouridine synthase that catalyze the formation of U2-?43 (or 44) in yeasts, Drosophila, and vertebrates [Deryusheva 2017]
Substrates and products in Schizosaccharomyces pombe 972: dual nature of pseudouridylation in U2 snRNA, Pus1p-dependent and Pus1p-independent activities. Position 44 in yeast U2 snRNA (equivalent to position 43 in vertebrates) is a genuine substrate for Pus1p. Substrate specificity analysis and comparison of different species, two types of pseudouridine synthase that catalyze the formation of U2-Psi43 (or 44) in yeasts, Drosophila, and vertebrates [Deryusheva 2017]

Enzyme: EC 5.4.99.B22: multisite-specific tRNA pseudouridine synthase.
Protein in Caenorhabditis elegans: studied in [Deryusheva 2017]
Names used in Caenorhabditis elegans: cePus1p [Deryusheva 2017]; Pus1p [Deryusheva 2017]
Protein in Xenopus tropicalis: studied in [Deryusheva 2017]
Names used in Xenopus tropicalis: Pus1p [Deryusheva 2017]; xtPus1p [Deryusheva 2017]
Protein in Escherichia coli: rluE (P75966) [Tillault 2018]
Names used in Escherichia coli: RluE [Tillault 2018]; YmfC [Tillault 2018]
Protein in Drosophila melanogaster: studied in [Deryusheva 2017]
Names used in Drosophila melanogaster: dmPus1p [Deryusheva 2017]; Pus1p [Deryusheva 2017]
Protein in Saccharomyces cerevisiae ATCC 204508: PUS4 (P48567), PUS6 (P53294), PUS1 (Q12211) [Lovejoy 2014]
Protein in Methanocaldococcus jannaschii: pus10 (Q60346) [Fitzek 2018]
Names used in Methanocaldococcus jannaschii: pseudouridine synthase Pus10 [Fitzek 2018]
Protein in Pyrococcus furiosus: pus10 (Q8U1R6) [Fitzek 2018]
Names used in Pyrococcus furiosus: pseudouridine synthase Pus10 [Fitzek 2018]
Protein in Saccharomyces cerevisiae BY4741: studied in [Deryusheva 2017]
Protein in Escherichia coli K12: rluE (P75966) [Tillault 2018]
Protein in Drosophila melanogaster yw: studied in [Deryusheva 2017]
Protein in Schizosaccharomyces pombe 972: studied in [Deryusheva 2017]

References:
[Tillault 2018] Tillault, A.S.; Schultz, S.K.; Wieden, H.J.; Kothe, U. Molecular determinants for 23S rRNA recognition and modification by the E. coli pseudouridine synthase RluE (2018), J. Mol. Biol., 430, 1284-1294 .
[Fitzek 2018] Fitzek, E.; Joardar, A.; Gupta, R.; Geisler, M. Evolution of eukaryal and archaeal pseudouridine synthase Pus10 (2018), J. Mol. Evol., 86, 77-89 .
[Lovejoy 2014] Lovejoy, A.F.; Riordan, D.P.; Brown, P.O. Transcriptome-wide mapping of pseudouridines pseudouridine synthases modify specific mRNAs in S. cerevisiae (2014), PLoS ONE, 9, e110799 .
[Deryusheva 2017] Deryusheva, S.; Gall, J.G. Dual nature of pseudouridylation in U2 snRNA Pus1p-dependent and Pus1p-independent activities in yeasts and higher eukaryotes (2017), RNA, 23, 1060-1067 .